Possible Homo sapiens genes, matched automatically to the figure's text: GC, RHOA, PCAP

Caption: Effects of phytoestrogens on ECs and VSMCs. In ECs, phytoestrogens such as genistein or daidzein bind ERs and GPER and increase [Ca2+]i, PI3K/Akt, MAPK and cAMP which cause phosphorylation and activation of eNOS and promote the production of NO. NO release activates guanylate cyclase (GC) in VSM leading to increased cGMP and stimulation of cGMP-dependent protein kinase (PKG). PKG decreases [Ca2+]i by stimulating Ca2+ extrusion pump in the plasma membrane and Ca2+ uptake pump in the sarcoplasmic reticulum (SR) and/or decrease the sensitivity of the contractile myofilaments to [Ca2+]i. Phytoestrogens also activate cyclooxygenase (COX) to produce prostacyclin (PGI2) and in turn activate adenylate cyclase (AC) and the PGI2-cAMP-PKA pathway, leading to VSM relaxation. Phytoestrogens may also induce EDHF release and activate Ca2+-activated K+ channels causing hyperpolarization and relaxation of VSM. Phytoestrogens also inhibit ET-1 release and thereby decrease VSM contraction. In VSM, phytoestrogens may activate K+ channels, leading to membrane hyperpolarization, inhibition of Ca2+ entry through Ca2+ channels, and inhibition of Ca2+-dependent MLC phosphorylation and VSM contraction. Phytoestrogens through activation of plasma membrane ERs may also inhibit protein kinase C (PKC), Rho-K and/or the MAPK pathway and thereby further inhibit VSM contraction.
Paper: Vascular Effects of Phytoestrogens and Alternative Menopausal Hormone Therapy in Cardiovascular Disease. Vahide B. Gencel, et al. Mini Rev Med Chem. ;12(2):149-174. PMC3288319, Figure 4
Pathway figure: Phytoestrogens on ECs and VSMCs
